A lipid-related gene of Homo sapiens (LIPID MAPS Proteome Database).

EC Number: 3.1.1.-
Disease: Spastic paraplegia 28, autosomal recessive (SPG28) [MIM
Function: Phospholipase that hydrolyzes phosphatidic acid, including 1,2-dioleoyl-sn-phosphatidic acid. The different isoforms may change the substrate specificity.
Similarity: Belongs to the PA-PLA1 family.
Similarity: Contains 1 DDHD domain. {ECO
Subcellular Location: Cytoplasm .
Subunit: Forms homooligomers and, to a much smaller extent, heterooligomers with DDHD2.
Tissue Specificity: Highly expressed in testis. Also expressed in brain, spleen and lung. Only expressed in cerebellum in fetal brain.
GO function: hydrolase activity (IEA); metal ion binding (IEA)
GO process: cell death (IEA); lipid catabolic process (IEA)
GO component: cytoplasm (IEA)
Domains: DDHD

Together, these records describe DDHD1, DDHD domain containing 1 (Homo sapiens).